Defective F8 binding to von Willebrand factor

Organism: Homo sapiens
Source: Reactome R-HSA-9672393

Upon secretion from the cell, FVIII circulates in a tight complex with the multimeric glycoprotein von Willebrand Factor (vWF), which is essential for maintaining stable levels of FVIII in the circulation (reviewed by Pipe SW et al. 2016). Genetic mutations in the F8 gene can compromise FVIII binding to vWF thus decreasing FVIII values in the plasma causing hemophilia A (HA), an X-linked recessive bleeding disorder.
References, PMID: 27587878, 21909383, 15471879, 12969981, 10910910

Part of: Defective factor VIII causes hemophilia A

Steps:

(1) F8 variant does not bind von Willebrand factor
Failed reaction: it does not take place, and no products form. Normal inputs: F8 C1,C2 domains variants + von Willebrand factor multimer
Compartment: extracellular region
Coagulation factor VIII (FVIII) encoded by the F8 gene is synthesized as a 19 amino acid signal peptide followed by 2332 amino acids and includes the A1-A2-B-A3-C1-C2 structural domains (Toole JJ et al. 1984; Wood WI et al. 1984). Upon secretion from the cell, FVIII is cleaved at two sites in the B-domain to form a heterodimer consisting of the heavy chain containing the A1-A2-B domains in a metal ion-dependent complex with the light chain consisting of the A3-C1-C2 domains (Kaufman RJ et al. 1997; Kaufman RJ 1998). The heterodimer circulates in a tight complex with the multimeric glycoprotein von Willebrand Factor (vWF), which is essential for maintaining stable levels of FVIII in the circulation (reviewed by Pipe SW et al. 2016). The structurally homologous C1 and C2 domains of FVIII are believed to have specific functions in interactions with vWF (Pratt KP et al. 1999; Jacquemin M et al. 2000a,b; Ebberink EH et al. 2017). The acidic subdomain a3 of the light chain also controls FVIII binding to vWF (Saenko EL & Scandella D 1997; Dagil L et al. 2019). Sulfation at Tyr1699 in the a3 subdomain was required for high affinity interaction with vWF (Leyte A et al. 1991).
Genetic mutations in the F8 gene can compromise FVIII binding to vWF thus decreasing FVIII values in the plasma causing hemophilia A (HEMA), an X-linked recessive bleeding disorder (Higuchi M et al. 1990; Liu ML et L. 2000; Jacquemin M et al. 2000b; Spiegel PC et al. 2004; d'Oiron R et al. 2004; van den Biggelaar M et al. 2011; Yada K et al. 2015). This Reactome event describes reduced FVIII interaction with vWF caused by the defective Tyr1699 sulfation site (Y1699F) in a3 of FVIII or by mutations in the C domains of FVIII (S2138Y, P2319L, R2169H, R2323H etc.) found in HEMA patients.
Where:
  F8 C1,C2 domains variants = complex of FVIII C1, C2 domain variants, F8(20-1332)
  FVIII C1, C2 domain variants = any of F8 Y1699F(1668-2351), F8 S2138Y, F8 A2220del, F8 P2319L, F8 P2319S, F8 R2323H, F8 I2117S, F8 R2169H, F8 P1828L, F8 R2178C, F8 S2192I, F8 Q2106E, F8 R2326Q(1668-2351)
  F8 A2220del: with Deletion of residues 2220 to 2220
  von Willebrand factor multimer = complex of 50 VWF(764-2813)
References, PMID: 31349985, 27587878, 6438528, 10607698, 10910913, 21909383, 9607108, 1898735, 6438526, 9657426, 15471879, 28057741, 26278069, 9218428, 12969981, 10910910

Participating genes (2): F8, VWF